Ecoli-GEM: Folate Metabolism
Organism: Escherichia coli str. K-12 substr. MG1655
9 reactions and 10 genes.

1. Glycolaldehyde dehydrogenase, EC 1.2.1.21
   Glycolaldehyde + H2O + NAD+ -> Glycolate + 2 H+ + NADH  (cytosol)
   Genes: aldA

2. Aminomethyltransferase, EC 2.1.2.10
   5-Formyltetrahydrofolate + H+ -> H2O + 5,10-Methenyltetrahydrofolate  (cytosol)
   Genes: fau

3. Methenyltetrahydrofolate cyclohydrolase, EC 3.5.4.9, 1.5.1.15
   H2O + 5,10-Methenyltetrahydrofolate <-> 10-Formyltetrahydrofolate + H+  (cytosol)
   Genes: folD

4. Formyltetrahydrofolate deformylase, EC 3.5.1.10
   10-Formyltetrahydrofolate + H2O -> Formate + H+ + 5,6,7,8-Tetrahydrofolate  (cytosol)
   Genes: purU

5. Formate-tetrahydrofolate ligase, EC 6.3.4.3
   ATP + Formate + 5,6,7,8-Tetrahydrofolate -> 10-Formyltetrahydrofolate + ADP + Phosphate  (cytosol)

6. Glycine Cleavage System, EC 1.4.4.2, 1.8.1.4, 2.1.2.10
   Glycine + NAD+ + 5,6,7,8-Tetrahydrofolate -> CO2 + 5,10-Methylenetetrahydrofolate + NADH + Ammonium  (cytosol)
   Genes: gcvH and gcvP and lpd and gcvT

7. Methylenetetrahydrofolate dehydrogenase (NADP), EC 1.5.1.5
   5,10-Methylenetetrahydrofolate + NADP+ <-> 5,10-Methenyltetrahydrofolate + NADPH  (cytosol)
   Genes: folD

8. Tetrahydrofolate aminomethyltransferase, EC 2.1.2.10
   H2O + 5,10-Methenyltetrahydrofolate -> 5-Formyltetrahydrofolate + H+  (cytosol)
   Genes: glyA

9. 5,10-methylenetetrahydrofolate reductase (NADH), EC 1.5.1.20
   2 H+ + 5,10-Methylenetetrahydrofolate + NADH -> 5-Methyltetrahydrofolate + NAD+  (cytosol)
   Genes: metF

Genes: fau, purU, aldA, gcvH, gcvP, lpd, gcvT, folD, metF, glyA